Candidate Homo sapiens genes, from OCR of the figure and alias matching: ACAD11, NUDC, AIP, P4HA2, ALG13, NF2, ANAPC1, PLK1, PLS3, MST1, WWC1, AP2A1, CIT, PRKCI, APC, CACYBP, AMOT, CCDC6, LATS1, LATS2, CPVL, DOCK7, ENO1, HADHA, HADHB, SFN, EPB41L3, HGS, SHKBP1, SKP1, PTPN14, SPTAN1, LMO7, LONP1, STAM, RDX, MAP2, MAP2K1, STXBP4, AJUBA, MAP4K4, SUGT1, SNTB2, TANC2, UTRN, SCRIB, RPA1, DNAJB1, NEK4, CPSF6, NUDT21, PNMA2, HELZ, TEAD1, TEAD2, TEAD4, TEAD3

Caption: (A) The core knowledge of the Hippo signaling pathway before proteomics studies. Red bubbles indicate positive regulators and blue bubbles indicate negative regulators of Hippo signaling. (B) The Hippo signaling pathway refined with newly identified components. The three experimentally validated regulators CIT, CCDC85C, and leash are highlighted. Other novel HCIPs shown in at least two datasets are shown with different subcellular localizations (green: on membrane; tan: nuclear; grey: cytoplasmic and others). The list was generated by Moya et al. using the datasets from Couzens et al., Kwon et al., and Wang et al.
Paper: From pathways to networks: connecting dots by establishing protein-protein interaction networks in signaling pathways using affinity purification and mass spectrometry. Xu Li, et al. Proteomics. ;15(0):188-202. PMC4482759, F3
Pathway figure: From pathways to networks: connecting dots by establishing protein-protein interaction networks in signaling pathways using affinity purification and mass spectrometry
